One subsystem of Swainston2016 - Reconstruction of human metabolic network (Recon 2.2) (BioModels MODEL1603150001), a genome-scale metabolic model of Homo sapiens: 177 reactions and 116 genes (part 2 of 2).

91. dUTP:uridine 5-phosphotransferase Pyrimidine metabolism EC:2.7.1.48
   uridine + dUTP <=> H+ + dUDP(3-) + UMP(2-)  (cytoplasm)
   Genes: UCK2 [HGNC:12562] or UCK1 [HGNC:14859] or UCKL1 [HGNC:15938]
   Evidence: PMID 11306702, 11494055, 64250, 9923963

92. deoxyadenosine kinase, EC 2.7.1.76
   ATP(4-) + 2'-deoxyadenosine => ADP(3-) + H+ + dAMP(2-)  (cytoplasm)
   Evidence: PMID 6317685
   Note: Deoxyguanosine can also act as acceptor. Possibly identical with EC 2.7.1.74 deoxycytidine kinase.

93. 5-nucleotidase (dAMP), EC 3.1.3.5
   H2O + dAMP(2-) => phosphate + 2'-deoxyadenosine  (cytoplasm)
   Genes: NT5C [HGNC:17144] or NT5C1B [HGNC:17818] or NT5C3A [HGNC:17820] or NT5E [HGNC:8021] or NT5C2 [HGNC:8022]
   Evidence: PMID 8450671
   Note: Wide specificity for 5'-nucleotides Also see EC 3.1.3.31

94. Deoxyadenosine deaminase, EC 3.5.4.4
   H2O + H+ + 2'-deoxyadenosine => ammonium + 2'-deoxyinosine  (cytoplasm)
   Genes: ADA [HGNC:186]
   Evidence: PMID 12381379, 15016824

95. deoxyuridine kinase (ATP:Deoxyuridine), EC 2.7.1.21
   ATP(4-) + 2'-deoxyuridine => ADP(3-) + H+ + dUMP(2-)  (cytoplasm)
   Genes: TK1 [HGNC:11830] or TK2 [HGNC:11831]
   Evidence: PMID 12535661, 9342341

96. sulfate adenylyltransferase, EC 2.7.7.4
   ATP(4-) + H+ + sulfate => diphosphate(3-) + 5'-adenylyl sulfate(2-)  (cytoplasm)
   Genes: PAPSS1 [HGNC:8603] or PAPSS2 [HGNC:8604]
   Evidence: PMID 11931637, 12716056

97. thymidine kinase (ATP:thymidine), EC 2.7.1.145, 2.7.1.21
   ATP(4-) + thymidine => ADP(3-) + H+ + dTMP(2-)  (cytoplasm)
   Genes: TK1 [HGNC:11830] or TK2 [HGNC:11831]

98. ATP:deoxyguanosine 5-phosphotransferase Purine metabolism EC:2.7.1.113
   ATP(4-) + 2'-deoxyguanosine => ADP(3-) + H+ + dGMP(2-)  (cytoplasm)
   Evidence: PMID 15748706

99. 5-nucleotidase (dGMP), EC 3.1.3.5
   H2O + dGMP(2-) => phosphate + 2'-deoxyguanosine  (cytoplasm)
   Genes: NT5C [HGNC:17144] or NT5C1B [HGNC:17818] or NT5C3A [HGNC:17820] or NT5E [HGNC:8021] or NT5C2 [HGNC:8022]
   Evidence: PMID 10899995
   Note: Wide specificity for 5'-nucleotides Also see EC 3.1.3.31

100. Nucleoside triphosphate pyrophosphorylase (itp), EC 3.6.1.19
   H2O + ITP(3-) => H+ + diphosphate(3-) + IMP(2-)  (cytoplasm)
   Genes: ITPA [HGNC:6176]
   Evidence: PMID 11278832

101. Nucleoside triphosphate pyrophosphorylase (ditp), EC 3.6.1.19
   H2O + dITP(4-) => H+ + diphosphate(3-) + 2'-deoxy-5'-inosinic acid  (cytoplasm)
   Genes: ITPA [HGNC:6176]
   Evidence: PMID 11278832

102. 5-nucleotidase (dIMP), EC 3.1.3.5
   H2O + 2'-deoxy-5'-inosinic acid => phosphate + 2'-deoxyinosine  (cytoplasm)
   Genes: NT5C [HGNC:17144] or PHEX [HGNC:8918]
   Evidence: PMID 10899995
   Note: Wide specificity for 5'-nucleotides Also see EC 3.1.3.31

103. ADPmannose diphosphatase, EC 3.6.1.21
   H2O + ADP-alpha-D-mannose => 2 H+ + AMP(2-) + D-mannose 1-phosphate  (cytoplasm)
   Genes: NUDT5 [HGNC:8052]
   Evidence: PMID 10567213, 10722730, 12717453
   Note: Based on Yang et al, JBC, 2000, 275, 8844-8853 IT

104. ADPribose diphosphatase, EC 3.6.1.13
   H2O + ADP-D-ribose(2-) => 2 H+ + AMP(2-) + alpha-D-ribofuranose 5-phosphate  (cytoplasm)
   Genes: NUDT5 [HGNC:8052]
   Evidence: PMID 10567213, 10722730, 12717453

105. ADPribose diphosphatase (mitochondrial), EC 3.6.1.13
   H2O + ADP-D-ribose(2-) => 2 H+ + AMP(2-) + alpha-D-ribofuranose 5-phosphate  (mitochondrion)
   Genes: NUDT9 [HGNC:8056]
   Evidence: PMID 12427752, 12948489, 15347676

106. Ap4A hydrolase, asymmetrically, EC 3.6.1.17
   H2O + P(1),P(4)-bis(5'-adenosyl) tetraphosphate(4-) => ATP(4-) + 2 H+ + AMP(2-)  (cytoplasm)
   Genes: NUDT2 [HGNC:8049]
   Evidence: PMID 7767787, 9479504

107. ATP diphosphohydrolase, EC 3.6.1.5
   2 H2O + ATP(4-) => 2 H+ + AMP(2-) + 2 phosphate  (extracellular space)
   Genes: ENTPD1 [HGNC:3363] or ENTPD2 [HGNC:3364] or ENTPD3 [HGNC:3365] or ENTPD5 [HGNC:3367] or ENTPD6 [HGNC:3368]
   Evidence: PMID 8955160, 9676430

108. 5-nucleotidase (AMP), extracellular, EC 3.1.3.5
   H2O + AMP(2-) => adenosine + phosphate  (extracellular space)
   Genes: NT5C [HGNC:17144] or NT5E [HGNC:8021]
   Evidence: PMID 14578500
   Note: Wide specificity for 5'-nucleotides Also see EC 3.1.3.31

109. ATP diphosphohydrolase, EC 3.6.1.5
   H2O + ADP(3-) => H+ + AMP(2-) + phosphate  (extracellular space)
   Genes: ENTPD8 [HGNC:24860] or ENTPD1 [HGNC:3363] or ENTPD2 [HGNC:3364] or ENTPD3 [HGNC:3365] or ENTPD5 [HGNC:3367] or ENTPD6 [HGNC:3368]
   Evidence: PMID 8955160, 9676430

110. 3,5-bisphosphate nucleotidase, EC 3.1.3.7
   H2O + adenosine 3',5'-bismonophosphate(4-) => phosphate + AMP(2-)  (cytoplasm)
   Genes: BPNT1 [HGNC:1096]
   Evidence: PMID 10224133

111. cytidine kinase (ATP), mitochondrial, EC 2.7.1.213, 2.7.1.48
   ATP(4-) + cytidine => H+ + ADP(3-) + CMP(2-)  (mitochondrion)

112. cytidine deaminase, nuclear, EC 3.5.4.5
   H2O + cytidine + H+ => ammonium + uridine  (nucleus)
   Genes: AICDA [HGNC:13203]
   Evidence: PMID 15087440

113. cytidylate kinase (CMP),nuclear, EC 2.7.4.14
   ATP(4-) + CMP(2-) <=> CDP(3-) + ADP(3-)  (nucleus)
   Genes: CMPK1 [HGNC:18170]
   Evidence: PMID 10462544, 11912132

114. cytidylate kinase (dCMP),nuclear, EC 2.7.4.14
   ATP(4-) + dCMP(2-) <=> dCDP(3-) + ADP(3-)  (nucleus)
   Genes: CMPK1 [HGNC:18170]
   Evidence: PMID 10462544, 11912132

115. Deoxycytidine kinase, nuclear (ATP), EC 2.7.1.74
   ATP(4-) + 2'-deoxycytidine <=> H+ + dCMP(2-) + ADP(3-)  (nucleus)
   Genes: DCK [HGNC:2704]
   Evidence: PMID 10387103, 12535661, 9342341
   Note: IT (2.7.1.74)

116. nucleoside-diphosphate kinase (ATP:dIDP), nuclear, EC 2.7.4.6
   ATP(4-) + 2'-deoxyinosine-5'-diphosphate <=> ADP(3-) + dITP(4-)  (nucleus)
   Genes: NME1 [HGNC:7849] and NME2 [HGNC:7850]
   Evidence: PMID 7050910
   Note: Many nucleoside diphosphates (eight described) can act as acceptors. While many ribo- and deoxyribonucleoside triphosphates can act as donors, only ATP is chosen as a donor to minimize the number of total reactions. . Presence in the nucleus

117. nucleoside-diphosphate kinase (ATP:GDP), nuclear, EC 2.7.4.6
   ATP(4-) + GDP(3-) <=> ADP(3-) + GTP(4-)  (nucleus)
   Genes: NME1 [HGNC:7849] and NME2 [HGNC:7850]
   Evidence: PMID 15242782
   Note: Many nucleoside diphosphates (eight described) can act as acceptors. While many ribo- and deoxyribonucleoside triphosphates can act as donors, only ATP is chosen as a donor to minimize the number of total reactions.

118. nucleoside-diphosphate kinase (ATP:UDP), nuclear, EC 2.7.4.6
   ATP(4-) + UDP(3-) <=> UTP(4-) + ADP(3-)  (nucleus)
   Genes: NME1 [HGNC:7849] and NME2 [HGNC:7850]
   Note: Many nucleoside diphosphates (eight described) can act as acceptors. While many ribo- and deoxyribonucleoside triphosphates can act as donors, only ATP is chosen as a donor to minimize the number of total reactions.

119. nucleoside-diphosphate kinase (ATP:CDP),nuclear, EC 2.7.4.6
   ATP(4-) + CDP(3-) <=> CTP(4-) + ADP(3-)  (nucleus)
   Genes: NME1 [HGNC:7849] and NME2 [HGNC:7850]
   Evidence: PMID 7050910
   Note: Many nucleoside diphosphates (eight described) can act as acceptors. While many ribo- and deoxyribonucleoside triphosphates can act as donors, only ATP is chosen as a donor to minimize the number of total reactions.. Presence in the nucleus

120. nucleoside-diphosphate kinase (ATP:dTDP), nuclear, EC 2.7.4.6
   ATP(4-) + dTDP(3-) <=> ADP(3-) + dTTP(4-)  (nucleus)
   Genes: NME1 [HGNC:7849] and NME2 [HGNC:7850]
   Evidence: PMID 7050910
   Note: Many nucleoside diphosphates (eight described) can act as acceptors. While many ribo- and deoxyribonucleoside triphosphates can act as donors, only ATP is chosen as a donor to minimize the number of total reactions.. Presence in the nucleus

121. nucleoside-diphosphate kinase (ATP:dGDP), nuclear, EC 2.7.4.6
   ATP(4-) + dGDP(2-) <=> dGTP + ADP(3-)  (nucleus)
   Genes: NME1 [HGNC:7849] and NME2 [HGNC:7850]
   Evidence: PMID 7050910
   Note: Many nucleoside diphosphates (eight described) can act as acceptors. While many ribo- and deoxyribonucleoside triphosphates can act as donors, only ATP is chosen as a donor to minimize the number of total reactions.. Presence in the nucleus

122. nucleoside-diphosphate kinase (ATP:dUDP), nuclear, EC 2.7.4.6
   ATP(4-) + dUDP(3-) <=> ADP(3-) + dUTP  (nucleus)
   Genes: NME1 [HGNC:7849] and NME2 [HGNC:7850]
   Evidence: PMID 7050910
   Note: Many nucleoside diphosphates (eight described) can act as acceptors. While many ribo- and deoxyribonucleoside triphosphates can act as donors, only ATP is chosen as a donor to minimize the number of total reactions.. Presence in the nucleus

123. nucleoside-diphosphate kinase (ATP:dCDP), nuclear, EC 2.7.4.6
   ATP(4-) + dCDP(3-) <=> dCTP + ADP(3-)  (nucleus)
   Genes: NME1 [HGNC:7849] and NME2 [HGNC:7850]
   Evidence: PMID 7050910
   Note: Many nucleoside diphosphates (eight described) can act as acceptors. While many ribo- and deoxyribonucleoside triphosphates can act as donors, only ATP is chosen as a donor to minimize the number of total reactions.. Presence in the nucleus

124. nucleoside-diphosphate kinase (ATP:dADP), nuclear, EC 2.7.4.6
   ATP(4-) + dADP(3-) <=> dATP(4-) + ADP(3-)  (nucleus)
   Genes: NME1 [HGNC:7849] and NME2 [HGNC:7850]
   Evidence: PMID 7050910
   Note: Many nucleoside diphosphates (eight described) can act as acceptors. While many ribo- and deoxyribonucleoside triphosphates can act as donors, only ATP is chosen as a donor to minimize the number of total reactions.. Presence in the nucleus

125. nucleoside-diphosphate kinase (ATP:IDP), nuclear, EC 2.7.4.6
   ATP(4-) + IDP(3-) <=> ADP(3-) + ITP(3-)  (nucleus)
   Genes: NME1 [HGNC:7849] and NME2 [HGNC:7850]

126. UMP kinase, nuclear, EC 2.7.4.14
   ATP(4-) + UMP(2-) <=> UDP(3-) + ADP(3-)  (nucleus)
   Genes: CMPK1 [HGNC:18170]
   Evidence: PMID 10462544, 11912132

127. cytidylate kinase (dCMP,CTP),nuclear, EC 2.7.4.14
   dCMP(2-) + UTP(4-) <=> dCDP(3-) + UDP(3-)  (nucleus)
   Genes: CMPK1 [HGNC:18170]
   Evidence: PMID 10462544, 11912132

128. cytidylate kinase (dCMP,dGTP),nuclear, EC 2.7.4.14
   dGTP + dCMP(2-) <=> dGDP(2-) + dCDP(3-)  (nucleus)
   Genes: CMPK1 [HGNC:18170]
   Evidence: PMID 10462544, 11912132

129. cytidylate kinase (dCMP,dCTP),nuclear, EC 2.7.4.14
   dCMP(2-) + dCTP <=> 2 dCDP(3-)  (nucleus)
   Genes: CMPK1 [HGNC:18170]
   Evidence: PMID 10462544, 11912132

130. cytidylate kinase (dCMP,dATP),nuclear, EC 2.7.4.14
   dCMP(2-) + dATP(4-) <=> dCDP(3-) + dADP(3-)  (nucleus)
   Genes: CMPK1 [HGNC:18170]
   Evidence: PMID 10462544, 11912132

131. cytidylate kinase (CMP,dATP),nuclear, EC 2.7.4.14
   CMP(2-) + dATP(4-) <=> CDP(3-) + dADP(3-)  (nucleus)
   Genes: CMPK1 [HGNC:18170]
   Evidence: PMID 10462544, 11912132

132. cytidylate kinase (CMP,dGTP),nuclear, EC 2.7.4.14
   CMP(2-) + dGTP <=> CDP(3-) + dGDP(2-)  (nucleus)
   Genes: CMPK1 [HGNC:18170]
   Evidence: PMID 10462544, 11912132

133. cytidylate kinase (dCMP,CTP),nuclear, EC 2.7.4.14
   CTP(4-) + dCMP(2-) <=> CDP(3-) + dCDP(3-)  (nucleus)
   Genes: CMPK1 [HGNC:18170]
   Evidence: PMID 10462544, 11912132

134. cytidylate kinase (CMP),nuclear, EC 2.7.4.14
   CMP(2-) + GTP(4-) <=> CDP(3-) + GDP(3-)  (nucleus)
   Genes: CMPK1 [HGNC:18170]
   Evidence: PMID 10462544

135. cytidylate kinase (CMP,CTP),nuclear, EC 2.7.4.14
   CTP(4-) + CMP(2-) <=> 2 CDP(3-)  (nucleus)
   Genes: CMPK1 [HGNC:18170]
   Evidence: PMID 10462544, 11912132

136. cytidylate kinase (CMP,UTP),nuclear, EC 2.7.4.14
   CMP(2-) + UTP(4-) <=> CDP(3-) + UDP(3-)  (nucleus)
   Genes: CMPK1 [HGNC:18170]
   Evidence: PMID 10462544, 11912132

137. cytidylate kinase (CMP,dCTP),nuclear, EC 2.7.4.14
   CMP(2-) + dCTP <=> CDP(3-) + dCDP(3-)  (nucleus)
   Genes: CMPK1 [HGNC:18170]
   Evidence: PMID 10462544, 11912132

138. UMP kinase (CTP),nuclear, EC 2.7.4.14
   CTP(4-) + UMP(2-) <=> CDP(3-) + UDP(3-)  (nucleus)
   Genes: CMPK1 [HGNC:18170]
   Evidence: PMID 10462544, 11912132

139. Deoxycytidine kinase, nuclear (UTP), EC 2.7.1.74
   UTP(4-) + 2'-deoxycytidine <=> H+ + dCMP(2-) + UDP(3-)  (nucleus)
   Genes: DCK [HGNC:2704]
   Evidence: PMID 10387103, 12535661, 9342341
   Note: IT (2.7.1.74)

140. cytidylate kinase (dCMP,GTP),nuclear, EC 2.7.4.14
   dCMP(2-) + GTP(4-) <=> dCDP(3-) + GDP(3-)  (nucleus)
   Genes: CMPK1 [HGNC:18170]
   Evidence: PMID 10462544, 11912132

141. UMP kinase (dCTP),nuclear, EC 2.7.4.14
   dCTP + UMP(2-) <=> dCDP(3-) + UDP(3-)  (nucleus)
   Genes: CMPK1 [HGNC:18170]
   Evidence: PMID 10462544, 11912132

142. UMP kinase (UTP),nuclear, EC 2.7.4.14
   UTP(4-) + UMP(2-) <=> 2 UDP(3-)  (nucleus)
   Genes: CMPK1 [HGNC:18170]
   Evidence: PMID 10462544, 11912132

143. UMP kinase (GTP),nuclear, EC 2.7.4.14
   GTP(4-) + UMP(2-) <=> UDP(3-) + GDP(3-)  (nucleus)
   Genes: CMPK1 [HGNC:18170]
   Evidence: PMID 10462544, 11912132

144. UMP kinase (dATP),nuclear, EC 2.7.4.14
   dATP(4-) + UMP(2-) <=> dADP(3-) + UDP(3-)  (nucleus)
   Genes: CMPK1 [HGNC:18170]
   Evidence: PMID 10462544, 11912132

145. UMP kinase (dGTP),nuclear, EC 2.7.4.14
   dGTP + UMP(2-) <=> dGDP(2-) + UDP(3-)  (nucleus)
   Genes: CMPK1 [HGNC:18170]
   Evidence: PMID 10462544, 11912132

146. dUTP diphosphatase, nuclear, EC 3.6.1.23
   H2O + dUTP => diphosphate(3-) + H+ + dUMP(2-)  (nucleus)
   Genes: DUT [HGNC:3078]
   Evidence: PMID 12799180, 8631816, 9070952

147. Deoxyadenosine deaminase, extracellular, EC 3.5.4.4
   H+ + H2O + 2'-deoxyadenosine => ammonium + 2'-deoxyinosine  (extracellular space)
   Genes: ADA [HGNC:186]
   Evidence: PMID 12381379, 15016824
   Note: adenosine deaminase has been found on cell surface in human (Gonzales-Gronow et al, JBC, 2004,279,20993-20998). IT

148. deoxycytidine deaminase, nuclear, EC 3.5.4.14
   H2O + H+ + 2'-deoxycytidine => ammonium + 2'-deoxyuridine  (nucleus)
   Genes: AICDA [HGNC:13203]
   Evidence: PMID 15087440

149. deoxyguanosine kinase, EC 2.7.1.113
   ATP(4-) + 2'-deoxyguanosine => H+ + ADP(3-) + dGMP(2-)  (mitochondrion)
   Genes: DGUOK [HGNC:2858]
   Evidence: PMID 12535661, 8692979

150. deoxyguanylate kinase (dGMP:dATP) (mitochondrial), EC 2.7.4.8
   dATP(4-) + dGMP(2-) <=> dADP(3-) + dGDP(2-)  (mitochondrion)
   Note: Added EC- JLR IT

151. nucleoside-diphosphate kinase (ATP:dADP), mitochondrial, EC 2.7.4.6
   ATP(4-) + dADP(3-) => ADP(3-) + dATP(4-)  (mitochondrion)
   Genes: NME6 [HGNC:20567] or NME4 [HGNC:7852]
   Evidence: PMID 9099850
   Note: Many nucleoside diphosphates (eight described) can act as acceptors. While many ribo- and deoxyribonucleoside triphosphates can act as donors, only ATP is chosen as a donor to minimize the number of total reactions.

152. nucleoside-diphosphate kinase (ATP:dGDP), mitochondrial, EC 2.7.4.6
   ATP(4-) + dGDP(2-) => ADP(3-) + dGTP  (mitochondrion)
   Genes: NME6 [HGNC:20567] or NME4 [HGNC:7852]
   Evidence: PMID 9099850
   Note: Many nucleoside diphosphates (eight described) can act as acceptors. While many ribo- and deoxyribonucleoside triphosphates can act as donors, only ATP is chosen as a donor to minimize the number of total reactions.

153. deoxyuridine phosphorylase, EC 2.4.2.1, 2.4.2.2, 2.4.2.3
   phosphate + 2'-deoxyuridine <=> 2-deoxy-D-ribofuranose 1-phosphate(2-) + uracil  (cytoplasm)
   Genes: UPP2 [HGNC:23061] or PNP [HGNC:7892]
   Evidence: PMID 11278417, 12849978, 6087295, 9305963

154. guanosine kinase (mitochondrial), EC 2.7.1.73
   ATP(4-) + guanosine => H+ + ADP(3-) + GMP(2-)  (mitochondrion)

155. insosine kinase, mitochondrial, EC 2.7.1.73
   ATP(4-) + inosine => H+ + ADP(3-) + IMP(2-)  (mitochondrion)

156. nucleoside-diphosphatase (IDP), extracellular, EC 3.6.1.6
   H2O + IDP(3-) => H+ + phosphate + IMP(2-)  (extracellular space)
   Genes: CANT1 [HGNC:19721] or ENTPD8 [HGNC:24860] or ENTPD1 [HGNC:3363] or ENTPD3 [HGNC:3365]
   Evidence: PMID 12234496, 12600208

157. nucleoside-diphosphatase (UDP), endoplasmic reticulum, EC 3.6.1.6
   H2O + UDP(3-) => H+ + phosphate + UMP(2-)  (endoplasmic reticulum)
   Genes: ENTPD4 [HGNC:14573] or CANT1 [HGNC:19721] or ENTPD5 [HGNC:3367]
   Evidence: PMID 10369669

158. nucleoside-diphosphatase (UDP), Golgi apparatus, EC 3.6.1.6
   UDP(3-) + H2O => H+ + phosphate + UMP(2-)  (Golgi apparatus)
   Genes: ENTPD4 [HGNC:14573]
   Evidence: PMID 10393803, 10858452, 9556635

159. nucleoside-diphosphatase (UTP), extracellular, EC 3.6.1.6
   H2O + UTP(4-) => H+ + phosphate + UDP(3-)  (extracellular space)
   Genes: CANT1 [HGNC:19721] or ENTPD8 [HGNC:24860] or ENTPD1 [HGNC:3363] or ENTPD3 [HGNC:3365]
   Evidence: PMID 12234496, 12600208

160. nucleoside-diphosphatase (UDP), extracellular, EC 3.6.1.6
   H2O + UDP(3-) => H+ + phosphate + UMP(2-)  (extracellular space)
   Genes: CANT1 [HGNC:19721] or ENTPD8 [HGNC:24860] or ENTPD1 [HGNC:3363] or ENTPD3 [HGNC:3365]
   Evidence: PMID 12600208

161. 5-nucleotidase (UMP), extracellular, EC 3.1.3.5
   H2O + UMP(2-) => phosphate + uridine  (extracellular space)
   Genes: NT5E [HGNC:8021]
   Evidence: PMID 2840110
   Note: Wide specificity for 5'-nucleotides Also see EC 3.1.3.31

162. nucleoside-diphosphate kinase (ATP:dTDP), mitochondrial, EC 2.7.4.6
   ATP(4-) + dTDP(3-) => ADP(3-) + dTTP(4-)  (mitochondrion)
   Genes: NME4 [HGNC:7852]
   Evidence: PMID 9099850
   Note: Many nucleoside diphosphates (eight described) can act as acceptors. While many ribo- and deoxyribonucleoside triphosphates can act as donors, only ATP is chosen as a donor to minimize the number of total reactions.

163. nucleoside-diphosphate kinase (ATP:dCDP), mitochondrial, EC 2.7.4.6
   ATP(4-) + dCDP(3-) => ADP(3-) + dCTP  (mitochondrion)
   Genes: NME4 [HGNC:7852]
   Evidence: PMID 9099850
   Note: Many nucleoside diphosphates (eight described) can act as acceptors. While many ribo- and deoxyribonucleoside triphosphates can act as donors, only ATP is chosen as a donor to minimize the number of total reactions.

164. 5-nucleotidase (UMP), mitochondrial, EC 3.1.3.5
   H2O + UMP(2-) => phosphate + uridine  (mitochondrion)
   Genes: NT5M [HGNC:15769]
   Evidence: PMID 10899995
   Note: Wide specificity for 5'-nucleotides Also see EC 3.1.3.31

165. 5-nucleotidase (CMP), extracellular, EC 3.1.3.5
   H2O + CMP(2-) => phosphate + cytidine  (extracellular space)
   Genes: NT5C [HGNC:17144] or NT5E [HGNC:8021]
   Evidence: PMID 8450671
   Note: Wide specificity for 5'-nucleotides Also see EC 3.1.3.31

166. nucleoside-triphosphatase (GTP), EC 3.6.1.15
   H2O + GTP(4-) => H+ + phosphate + GDP(3-)  (extracellular space)
   Genes: CANT1 [HGNC:19721] or ENTPD8 [HGNC:24860] or ENTPD1 [HGNC:3363] or ENTPD3 [HGNC:3365]
   Evidence: PMID 12234496, 12600208

167. nucleoside-diphosphatase (GDP), extracellular, EC 3.6.1.6
   H2O + GDP(3-) => H+ + phosphate + GMP(2-)  (extracellular space)
   Genes: CANT1 [HGNC:19721] or ENTPD8 [HGNC:24860] or ENTPD1 [HGNC:3363] or ENTPD3 [HGNC:3365]
   Evidence: PMID 12234496, 12600208
   Note: EC is 3.6.1.42? NCD

168. 5-nucleotidase (GMP), extracellular, EC 3.1.3.5
   H2O + GMP(2-) => phosphate + guanosine  (extracellular space)
   Genes: NT5C [HGNC:17144] or NT5E [HGNC:8021]
   Evidence: PMID 16325434
   Note: Wide specificity for 5'-nucleotides Also see EC 3.1.3.31

169. Nucleoside triphosphate pyrophosphorylase (xtp), EC 3.6.1.19
   H2O + XTP => H+ + diphosphate(3-) + 5'-xanthylate(2-)  (cytoplasm)
   Genes: ITPA [HGNC:6176]
   Evidence: PMID 11278832

170. 3,5-cyclic-nucleotide phosphodiesterase,Golgi, EC 3.1.4.17
   H2O + 3',5'-cyclic AMP(1-) => H+ + AMP(2-)  (Golgi apparatus)
   Genes: PDE10A [HGNC:8772]

171. 3,5-cyclic-nucleotide phosphodiesterase, Golgi, EC 3.1.4.17
   H2O + 3',5'-cyclic GMP(1-) => H+ + GMP(2-)  (Golgi apparatus)
   Genes: PDE10A [HGNC:8772]
   Evidence: PMID 14604994

172. 3,5-cyclic-nucleotide phosphodiesterase, Nucleus, EC 3.1.4.17
   3',5'-cyclic GMP(1-) + H2O => H+ + GMP(2-)  (nucleus)
   Genes: PDE9A [HGNC:8795]
   Evidence: PMID 12565835, 14527714, 9624146

173. thioredoxin reductase (NADPH), EC 1.8.1.9
   H+ + NADPH(4-) + thioredoxin disulfide => NADP(3-) + thioredoxin  (mitochondrion)
   Genes: TXNRD2 [HGNC:18155] or TXNRD3 [HGNC:20667]
   Evidence: PMID 10215850, 11259642, 12705894

174. Xanthine:NAD+ oxidoreductase Purine metabolism EC:1.17.1.4
   H2O + NAD(1-) + hypoxanthine => H+ + NADH(2-) + 9H-xanthine  (cytoplasm)
   Genes: XDH [HGNC:12805]
   Evidence: PMID 2713424, 8248161

175. Hypoxanthine:oxygen oxidoreductase Purine metabolism EC:1.17.3.2
   H2O + dioxygen + hypoxanthine => hydrogen peroxide + 9H-xanthine  (cytoplasm)
   Genes: XDH [HGNC:12805]
   Evidence: PMID 11993848, 1643670, 3010873, 8343533

176. 5-nucleotidase (dTMP), mitochondrial, EC 3.1.3.5
   H2O + dTMP(2-) => phosphate + thymidine  (mitochondrion)
   Genes: NT5M [HGNC:15769]
   Evidence: PMID 10899995
   Note: Wide specificity for 5'-nucleotides Also see EC 3.1.3.31

177. thymidine kinase (ATP:thymidine), EC 2.7.1.21
   ATP(4-) + thymidine => H+ + ADP(3-) + dTMP(2-)  (mitochondrion)
   Genes: TK2 [HGNC:11831]
   Evidence: PMID 12535661, 9342341

Subsystem: Nucleotide interconversion